Ligand: Q792Z1
Organism: Mus musculus

Receptors in cell-cell communication lists:
- F2r (Proteinase-activated receptor 1): listed by OmniPath ligrecextra; stimulation
- F2rl1 (Proteinase-activated receptor 2): listed by OmniPath ligrecextra; stimulation; PMID 10978167
- F2rl2 (Proteinase-activated receptor 3): listed by OmniPath ligrecextra; stimulation
- F2rl3 (Proteinase-activated receptor 4): listed by OmniPath ligrecextra; stimulation
- G3XA13: listed by OmniPath ligrecextra; stimulation